The Caltrin/Peptide YY (Caltrin) Family (TC 8.A.106)

Transporter Classification Database family. Class 8: Accessory Factors Involved in Transport; subclass 8.A: Auxiliary transport proteins. 4 transport systems.

8.A.106.1.1  Caltrin of 80 aas and 1 N-terminal TMS. Caltrin (calcium transport inhibitor) is a family of small, basic proteins of the mammalian seminal plasma which bind to sperm cells during ejaculation and inhibit the extracellular Ca2+ uptake, preventing the premature acrosomal exocytosis and hyperactivation when sperm cells ascend through the female reproductive tract (Grasso and Coronel 2017). It binds calmodullin but not calcium. It also inhibits the growth of microorganisms, possibly by acting as an antibiotic, permeabilizing the bacterial membrane (Krauhs et al. 1990).
Example: Caltrin of Bos taurus (Bovine)
Protein: PYY2 (P06833) - Caltrin - Bos taurus (Bovine)

8.A.106.1.2  caltrin isoform X2 of 117 aas and 1 TMS
Example: Caltrin X2 of Ovis aries musimon
Protein: XP_014944655.1 - PREDICTED: caltrin isoform X2 - Ovis aries musimon

8.A.106.2.1  Peptide YYA precursor of 97 aas and 1 N-terminal TMS. Peptide YY (PYY) influences appetite suppression and body weight, probably through interaction of PYY with hypothalamic Y2 receptors (Lafferty et al. 2018).
Example: PYY of Danio rerio
Protein: pyya (Q9I8P2) - Peptide YY-A - Danio rerio (Zebrafish) (Brachydanio rerio) - 1 TMS - Secreted

8.A.106.2.2  Goannatyrotoxin-Vere1 of 99 aas and 1 N-terminal TMS (Fry et al. 2010).
Example: Goannatyrotoxin-Vere1 from the venom of Varanus eremius (the Pygmy desert monitor lizard)
Protein: E2E4L2 - Goannatyrotoxin-Vere1 - Varanus eremius (Rusty desert monitor) - 1 TMS - Secreted